Ortholog: matrilin
KEGG ortholog K19467
Symbol: MATN

[Diseases]
Multiple epiphyseal dysplasia (H00476)
SEMD, Matrilin type (H00767)

[Functional classification]
KEGG Orthology (KO) > Brite Hierarchies > Protein families: signaling and cellular processes > Domain-containing proteins not elsewhere classified
Domain-containing proteins not elsewhere classified > Von Willebrand domain-containing proteins > VWA domain-containing proteins

[Genes in model organisms]
Homo sapiens (human): MATN1, MATN2, MATN3, MATN4
Mus musculus (house mouse): Matn1, Matn2, Matn3, Matn4
Rattus norvegicus (rat): Matn4, Matn1, Matn2, Matn3
Danio rerio (zebrafish): matn1, matn3a, matn4, matn3b

[References]
Vincourt JB1 et al. Matrilin-3 switches from anti- to pro-anabolic upon integration to the extracellular matrix. Matrix Biol 31:290-8 (2012) doi:10.1016/j.matbio.2012.03.004
Jenkins RN et al. Structure and chromosomal location of the human gene encoding cartilage matrix protein. J Biol Chem 265:19624-31 (1990) PMID:2246248
Muratoglu S et al. Primary structure of human matrilin-2, chromosome location of the MATN2 gene and conservation of an AT-AC intron in matrilin genes. Cytogenet Cell Genet 90:323-7 (2000) doi:10.1159/000056797
